Pathway figure: Wnt antagonist and secreted frizzled-related protein 5: implications on lipid metabolism, inflammation, and type 2 diabetes mellitus
Paper: The Wnt antagonist and secreted frizzled-related protein 5: implications on lipid metabolism, inflammation, and type 2 diabetes mellitus. Ling-Bin Liu, et al. Biosci Rep. 2018 Aug 31;38(4):BSR20180011. PMC6028759, F1
Text mining of the figure suggests these Homo sapiens genes: WNT5A, APC, CTNNB1, SFRP5
Text mining of the figure suggests these Mus musculus genes: Wnt5a, Apc, Ctnnb1, Sfrp5

Caption: Frizzled receptors can form complex with LRP in a manner of transmembrane protein and then the extracellular Wnt protein is combined with the complex, making the signal transmitted into cells. Following this, Axin/APC/GSK-3β complex is formed and combined with β-catenin, which leads to the activation of β-catenin through phosphorylation. Activation of β-catenin (transferring from cytoplasm to nucleus) thereby commits to the transcription of the target genes in the downstream, such as PPAR-γ and CEBPα. For the Wnt/PCP signaling pathway, Wnt binds to Frizzled receptors on the surface of cells and subsequently delivers signals into the cells to activate the downstream GTPase Rho and JNK, thus participating in the cytoskeleton and regulation of downstream genes of JNK signaling. SFRPS is capable of preventing the binding of Wnt and Frizzled proteins through its combination with Wnt protein, thus blockading the Wnt signaling, inhibiting the phosphorylation activation of β-catenin, and the transcription of the target genes (PPAR-γ and CEBPα) in the downstream. In addition, SFRPS has the ability to repress the JNK signaling via its combination with Wnt5a, leading to the suppression of TNF-α, MCP-1, and IL-6; as a result, the pro-inflammatory response and insulin resistance are reduced. Abbreviation: IL-6, interleukin-6.
